Possible Homo sapiens genes, matched automatically to the figure's text: DGAT1, DGAT2, PC, LPA, MAG

Caption: a. Illustration of dewetting transitions. A liquid deposited on a surface can wet completely the surface and form a liquid film on top of it. The liquid can dewet and form a drop with a contact angle with the substrate. Wetting is controlled by surface tension.b. Model for spontaneous budding of a TG droplet from a bilayer based on dewetting transition. Accumulation of TG inside a bilayer can lead to spontaneous emulsification of a TG drop in a low-surface tension environment. The expulsion of the TG LD corresponds to a dewetting state that is energetically favored. Different surface lipids can modulate such process.c. Origins of different LD populations. Evidence suggests that two populations of basic LDs exist. Smaller LDs bud from the ER (e.g., from the enzymatic products of ER enzymes such as DGAT1). Such LDs pathway has a characteristic size that likely depends on the surface surfactants. A second population of cytosolic LDs, called expanding LDs, acquires enzymes of the GPAT4/DGAT2 TG synthesis pathway. These enzymes can locally synthesize TG at the LD from local substrates.
Paper: The Biophysics and Cell Biology of Lipid Droplets. A. Rachid Thiam, et al. Nat Rev Mol Cell Biol. ;14(12):775-786. PMC4526153, F4
Pathway figure: The Biophysics and Cell Biology of Lipid Droplets
